Pdcd1 (MGI:MGI:104879)
GO-CAM causal activity model. Organism: Mus musculus.

Annotated activities:
- Pdcd1 acts causally upstream of or within negative regulation of apoptotic process (occurs in Tr1 cell) [PMID 23636058]
- Pdcd1 acts causally upstream of or within negative regulation of tolerance induction [PMID 23636058]
- Pdcd1 acts causally upstream of or within positive regulation of apoptotic process (occurs in regulatory T cell) [PMID 23636058]
- Pdcd1 has protein binding; input Cd274 [PMID 15568026]
Other statements:
- Pdcd1 (located in external side of plasma membrane (part of T cell)) [PMID 23583643]
- Pdcd1 (located in external side of plasma membrane) [PMID 15568026]